A biochemical reaction

## Equation
Dihomomethionine + 2 [Reduced NADPH---hemoprotein reductase] + 2 Oxygen <=> 5-Methylthiopentanaldoxime + 2 [Oxidized NADPH---hemoprotein reductase] + CO2 + 3 H2O

## Compounds
* H2O (C00001, H2O)
* Oxygen (C00007, O2)
* CO2 (C00011, CO2)
* [Reduced NADPH---hemoprotein reductase] (C03024)
* [Oxidized NADPH---hemoprotein reductase] (C03161)
* Dihomomethionine (C17217, C7H15NO2S)
* 5-Methylthiopentanaldoxime (C17245, C6H13NOS)

## Substrate-product pairs
* Dihomomethionine / 5-Methylthiopentanaldoxime (RC02295)

## Pathways
* Glucosinolate biosynthesis (map00966)
* 2-Oxocarboxylic acid metabolism (map01210)

This reaction is dihomomethionine,[NADPH---hemoprotein reductase]:oxygen oxidoreductase.
KEGG reaction R08670

## Enzymes
* homomethionine N-monooxygenase (EC 1.14.14.42)

## Orthologs
* homomethionine N-monooxygenase (CYP79F1, K12154): Arabidopsis CYP79F1

## Comment
* multi-step reaction (similar to R10671, R00730+R04460+R07190)

## Cross-references
* RHEA: 32722
